2-C-methyl-D-erythritol 4-phosphate cytidylyltransferase (gene ISPD, UniProt Q18CD1, HMDBP12236); also called 4-diphosphocytidyl-2C-methyl-D-erythritol synthase, MEP cytidylyltransferase, MCT

Organism: Clostridioides difficile 630
EC: 2.7.7.60
Specific function: Catalyzes the formation of 4-diphosphocytidyl-2-C-methyl-D-erythritol from CTP and 2-C-methyl-D-erythritol 4-phosphate (MEP).
Domains: IspD (PF01128)

Pathways:
Biosynthesis of secondary metabolites (map01110); isopentenyl diphosphate biosynthesis via DXP pathway; Terpenoid backbone biosynthesis (map00900)

Associated metabolites:
2-C-Methyl-D-erythritol

Gene Ontology:
Biological process: terpenoid biosynthetic process; isopentenyl diphosphate biosynthetic process, methylerythritol 4-phosphate pathway
Molecular function: 2-C-methyl-D-erythritol 4-phosphate cytidylyltransferase activity

References:
PMID 16804543